Simplified schematization of neurosteroids biosynthesis by 5-alpha reductase pathway
Neurobehavioral complications of sleep deprivation: shedding light on the emerging role of neuroactive steroids. Roberto Frau, et al. J Neuroendocrinol. ;32(1):e12792-e12792. PMC6982588, F1

For a complete steroid synthesis pathway including other neurosteroids, see Frau and Bortolato 2018.

Possible Homo sapiens genes, matched automatically to the figure's text: CYP21A2
